Olfr1213 (MGI:MGI:3031047)
Organism: Mus musculus
Type: Gene Ontology causal activity model

Annotated activities:
- Or4c108 acts causally upstream of or within G protein-coupled receptor signaling pathway [PMID 14611657]
- Or4c108 acts causally upstream of or within sensory perception of smell [PMID 14611657]
- Or4c108 has olfactory receptor activity [PMID 14611657]
Other statements:
- Or4c108 (located in membrane) [PMID 14611657]